pyrimidine ribonucleotides interconversion

Organisms with evidence: Arabidopsis thaliana, Allium cepa, Pisum sativum
Source: PlantCyc 17.0

Identifier: PWY-5687
Pathway class: Pyrimidine Nucleotide Biosynthesis
Expected taxonomic range: Eukaryota; Bacteria
References: PMID 16669783, 15561724, 15604701, 17143579, 1303803, 15927941, 12506203

Summary:
General Background Pyrimidine and purine nucleotides represent fundamental compounds central to both primary metabolism and many aspects of secondary plant metabolism. Involved in many cellular processes, pyrimidines are considered of vital importance for growth, development and reproduction [PMID 16669783, 9576794]. The de novo biosynthesis of pyrimidine ribonucleotides gives rise to uridine-5'-phosphate (UMP) from which all other pyrimidines within the cell are derived. Further phosphotransfer and nucleotide modification reactions (illustrated in this pathway) convert the monophosphate to diphosphate and triphosphate nucleotides. UDP is of special importance as it serves as a glycosyl carrier in a plethora of reactions involved in many primary and secondary metabolism pathways. About This Pathway The pyrimidine nucleotide metabolism enclosing phosphotransfer and nucleotide modification routes appears to connect to a network of interacting metabolic pathways involved in growth and development which is not well understood [PMID 15561724]. The first enzyme of the pathway, uridylate kinase, catalyzes the phosphorylation of UMP to form UDP. The enzyme from plants catalyzes both the formation of UDP and CDP from their corresponding monophosphates, and was thus named UMP/CMP kinase [PMID 15604701]. The conserved glycine-rich sequence GGPG(S/A)GK, a hallmark for all eukaryotic monophosphokinases [PMID 17143579], has been found of significant importance for ATP binding and enzyme catalysis [PMID 1303803]. The next enzyme in the pathway, nucleoside diphosphate kinase (NDK), catalyzes a reaction in which the terminal phosphate of a nucleoside-triphosphate is transferred to a nucleoside-diphosphate - in this case, the transfer of a phosphate from ATP to UDP, forming UTP. The enzyme has a broad substrate specificity, and is involved in the biosynthesis of several nucleoside-triphosphates, including formation of CTP from CDP. In Arabidopsis thaliana the enzyme is encoded by a small gene family and has been demonstrated to mediate polar auxin transport in plants [PMID 15927941] and interact with other proteins conferring stress tolerance [PMID 12506203]. Interconversion between thymidine and cytidine nucleosides is made possible by the glutamine (or ammonia)-dependnet enzyme CTP synthetase.

Reactions in order:
1. 2 H2O + UTP => 2 H+ + 2 phosphate + UMP (EC 3.6.1.5; RXN-12199)
   enzyme: apyrase [Pisum sativum], gene not recorded; evidence: PMID 3038893. Note: Apyrase, ATP diphosphohydrolase, not only hydrolyzes ATP, but also other nucleoside tri- and diphosphates. Hydrolysis of ATP and GTP provides energy for important cellular events such as ion transport, cytoplasmic streaming and motility. Apyrase activity has been detected in a number of plant and animal species. In pea, a cytoskeleton-associated apyrase was purified. The enzyme was previously classified as an NTPase but in fact it is an apyrase since it also hydrolyzed ADP. Substrate specificity analysis demonstrated that the highest hydrolytic activity was with GTP and UTP, followed by TTP, CTP, then by ATP and ADP. In a later study, this 49-kDa apyrase in pea, was shown to have multiple isotypes, most likely derived from posttranslational modifications.
   follows step 5
2. UDP + H2O => phosphate + UMP + H+ (EC 3.6.1.6; RXN-12197)
   enzyme: UDPase [Pisum sativum], gene not recorded
   enzyme: NDPase [Allium cepa], gene not recorded; inhibited by potassium chloride. Note: An NDPase was isolated from onion root tip. The NDPase activity required Mg2+, Mn2+ or Ca2+. Among the tested nucleoside diphosphates, UDP was hydrolyzed at the greatest rate, with the rate of hydrolysis of GDP and IDP being 85% and 70% that of UDP. CDP, ADP and TDP were hydrolyzed at a much lower rate.
   follows step 3
3. ATP + UMP => ADP + UDP (EC 2.7.4.22, 2.7.4.14; RXN-12002)
   enzyme: UMP kinase [Arabidopsis thaliana], encoded by AT5G26667; evidence: PMID 9576794, 9784243. Note: The cDNA encoding a UMP/CMP kinase catalyzing the phosphorylation of uridine-5'-monophosphate (UMP) to form uridine-5'-diphosphate (UDP) was isolated from Arabidopsis thaliana. The enzyme expressed a comparable activity towards cytidine-5'-monophosphate (CMP) to form the corresponding diphosphate (CDP) and was therefore named UMP/CMP kinase. The data obtained fit a random Bi-Bi reaction mechanism. The molecular function was confirmed twofold, first by functional complementation of a UMP/CMP kinase deficient yeast mutant and second by characterization of the recombinant protein expressed in and purified from E. coli. Site-directed mutagenesis demonstrated the importance of the characteristic glycine-rich sequence GGPG(S/A)GK for ATP binding and enzyme catalysis.
   follows step 1
4. H2O + UTP => H+ + phosphate + UDP (EC 3.6.1.15; RXN-12196)
   no enzyme is linked to this step in the database
   follows step 5
5. ATP + UDP => ADP + UTP (EC 2.7.4.6; UDPKIN-RXN)
   enzyme: UDP kinase [Arabidopsis thaliana], encoded by AT4G09320; evidence: PMID 15465053. Note: Nucleoside diphosphate kinase (NDPK) is a ubiquitous housekeeping enzyme that catalyzes the transfer of a γ-phosphoryl group from a nucleoside triphosphate (NTP) to a nucleoside diphosphate (NDP) via a transient phosphorylation of a conserved histidine residue. While all of the eukaryotic NDPKs are homohexamers, some of the prokaryotic enzymes are homotetramers. In plants, NDPKs are involved in responses to heat stress, UV-B light signaling, growth, reactive oxygen species signaling, and phytochrome signaling. Arabidopsis thaliana expresses four NDPKs, which have been named NDPK1, NDPK2, NDPK3 and NDPK4. The main difference among the different isoforms involves their regulation. For example. NDPK2 is activated by phytochromes, while NDPK1 is not. The NDPK1, NDPK2 and NDPK3 proteins were purified and crystalized, and the crystal structures were reported.
   enzyme: nucleoside-diphosphate kinase [Arabidopsis thaliana], encoded by AT5G63310; evidence: PMID 15465053, 15561724, 12506203, 15927941. Note: The cDNA encoding nucleoside diphosphate kinase 2 (AtNDK-2) was identified from Arabidopsis thaliana and recombinant expressed in E. coli. The molecular function of catalyzing the exchange transfer of a γ-phosphoryl group from a nucleoside triphosphate to a nucleoside diphosphate was confirmed with purified recombinant protein and the structure and mode of action demonstrated in the crystallized protein. AtNDK-2 has been shown to be involved in the phytochrome mediated growth and developmental processes by interacting with the C-terminal domain of phytochrome A (PhyA). In addition AtNDK-2 takes part in cellular redox regulation by interacting with activated mitogen-activated protein kinases (MAPKs) conferring tolerance to environmental stresses such as reactive oxygen species (ROS) accumulation. Furthermore, AtNDK-2 has been reported to be involved in auxin-regulated processes, particularly through the mediation of polar auxin transport.
   follows step 3
6. ATP + UTP + L-glutamine + H2O => 2 H+ + ADP + phosphate + CTP + L-glutamate (EC 6.3.4.2; CTPSYN-RXN)
   no enzyme is linked to this step in the database
7. H2O + CTP => H+ + phosphate + CDP (EC 3.6.1.15; RXN-12195)
   enzyme: NTPase [Pisum sativum], gene not recorded; inhibited by pyrophosphate (noncompetitive), ADP (competitive), sodium fluoride, vanadate. Note: An nucleoside-triphosphatase (NTPase) was partially purified from pea chloroplast inner membrane. In addition to ATP, the enzyme also hydrolyzed CTP and GTP. UTP was not tested as a substrate. The partially purified enzyme had no ADPase or pyrophosphatase activity. ADP was a competitive inhibitor, whereas PPi was a non-competitive inhibitor. The enzyme activity required either Mg2+ or Mn2+.
8. ADP + CTP => ATP + CDP (EC 2.7.4.6; CDPKIN-RXN)
   enzyme: CDP kinase [Arabidopsis thaliana], encoded by AT4G09320; evidence: PMID 15465053. Note: Nucleoside diphosphate kinase (NDPK) is a ubiquitous housekeeping enzyme that catalyzes the transfer of a γ-phosphoryl group from a nucleoside triphosphate (NTP) to a nucleoside diphosphate (NDP) via a transient phosphorylation of a conserved histidine residue. While all of the eukaryotic NDPKs are homohexamers, some of the prokaryotic enzymes are homotetramers. In plants, NDPKs are involved in responses to heat stress, UV-B light signaling, growth, reactive oxygen species signaling, and phytochrome signaling. Arabidopsis thaliana expresses four NDPKs, which have been named NDPK1, NDPK2, NDPK3 and NDPK4. The main difference among the different isoforms involves their regulation. For example. NDPK2 is activated by phytochromes, while NDPK1 is not. The NDPK1, NDPK2 and NDPK3 proteins were purified and crystalized, and the crystal structures were reported.
   enzyme: nucleoside-diphosphate kinase [Arabidopsis thaliana], encoded by AT5G63310; evidence: PMID 15465053, 15561724, 12506203, 15927941. Note: The cDNA encoding nucleoside diphosphate kinase 2 (AtNDK-2) was identified from Arabidopsis thaliana and recombinant expressed in E. coli. The molecular function of catalyzing the exchange transfer of a γ-phosphoryl group from a nucleoside triphosphate to a nucleoside diphosphate was confirmed with purified recombinant protein and the structure and mode of action demonstrated in the crystallized protein. AtNDK-2 has been shown to be involved in the phytochrome mediated growth and developmental processes by interacting with the C-terminal domain of phytochrome A (PhyA). In addition AtNDK-2 takes part in cellular redox regulation by interacting with activated mitogen-activated protein kinases (MAPKs) conferring tolerance to environmental stresses such as reactive oxygen species (ROS) accumulation. Furthermore, AtNDK-2 has been reported to be involved in auxin-regulated processes, particularly through the mediation of polar auxin transport.
   follows step 6
9. CDP + H2O => phosphate + CMP + H+ (EC 3.6.1.6; RXN-12198)
   enzyme: NDPase [Allium cepa], gene not recorded. Note: An NDPase was isolated from onion root tip. The NDPase activity required Mg2+, Mn2+ or Ca2+. Among the tested nucleoside diphosphates, UDP was hydrolyzed at the greatest rate, with the rate of hydrolysis of GDP and IDP being 85% and 70% that of UDP. CDP, ADP and TDP were hydrolyzed at a much lower rate.
   follows step 7, 11
10. 2 H2O + CTP => 2 H+ + 2 phosphate + CMP (EC 3.6.1.5; RXN-12200)
   enzyme: apyrase [Pisum sativum], gene not recorded; evidence: PMID 3038893. Note: Apyrase, ATP diphosphohydrolase, not only hydrolyzes ATP, but also other nucleoside tri- and diphosphates. Hydrolysis of ATP and GTP provides energy for important cellular events such as ion transport, cytoplasmic streaming and motility. Apyrase activity has been detected in a number of plant and animal species. In pea, a cytoskeleton-associated apyrase was purified. The enzyme was previously classified as an NTPase but in fact it is an apyrase since it also hydrolyzed ADP. Substrate specificity analysis demonstrated that the highest hydrolytic activity was with GTP and UTP, followed by TTP, CTP, then by ATP and ADP. In a later study, this 49-kDa apyrase in pea, was shown to have multiple isotypes, most likely derived from posttranslational modifications.
   follows step 6
11. ATP + CMP <=> ADP + CDP (EC 2.7.4.14, 2.7.4.25; RXN-11832)
   enzyme: cytidylate kinase [Arabidopsis thaliana], encoded by AT5G26667; evidence: PMID 9576794, 9784243. Note: The cDNA encoding a UMP/CMP kinase catalyzing the phosphorylation of uridine-5'-monophosphate (UMP) to form uridine-5'-diphosphate (UDP) was isolated from Arabidopsis thaliana. The enzyme expressed a comparable activity towards cytidine-5'-monophosphate (CMP) to form the corresponding diphosphate (CDP) and was therefore named UMP/CMP kinase. The data obtained fit a random Bi-Bi reaction mechanism. The molecular function was confirmed twofold, first by functional complementation of a UMP/CMP kinase deficient yeast mutant and second by characterization of the recombinant protein expressed in and purified from E. coli. Site-directed mutagenesis demonstrated the importance of the characteristic glycine-rich sequence GGPG(S/A)GK for ATP binding and enzyme catalysis.
   follows step 9

Genes (3): AT5G26667, AT4G09320, AT5G63310
